Aldesleukin (USAN/INN)
KEGG drug D00748
Also called: Interleukin-2; Proleukin (TN)

## Properties
Formula: C690H1115N177O203S6
Exact mass: 15321.0691
Mol weight: 15330.70
Type: Peptide
Sequence: Pro Thr Ser Ser Ser Thr Lys Lys Thr Gln Leu Gln Leu Glu His Leu Leu Leu Asp Leu Gln Met Ile Leu Asn Gly Ile Asn Asn Tyr Lys Asn Pro Lys Leu Thr Arg Met Leu Thr Phe Lys Phe Tyr Met Pro Lys Lys Ala Thr Glu Leu Lys His Leu Gln Cys Leu Glu Glu Glu Leu Lys Pro Leu Glu Glu Val Leu Asn Leu Ala Gln Ser Lys Asn Phe His Leu Arg Pro Arg Asp Leu Ile Ser Asn Ile Asn Val Ile Val Leu Glu Leu Lys Gly Ser Glu Thr Thr Phe Met Cys Glu Tyr Ala Asp Glu Thr Ala Thr Ile Val Glu Phe Leu Asn Arg Trp Ile Thr Phe Ser Gln Ser Ile Ile Ser Thr Leu Thr

## Efficacy
Antineoplastic, Immunostimulant, Biological response modifier

## Diseases
Renal cell carcinoma
Melanoma

## Targets
IL2RA (CD25)
IL2RB (CD122)
IL2RG (CD132)

## Pathways of the targets
Cytokine-cytokine receptor interaction (hsa04060)
JAK-STAT signaling pathway (hsa04630)
Pathways in cancer (hsa05200)

## Classification
Anatomical Therapeutic Chemical (ATC) classification > L ANTINEOPLASTIC AND IMMUNOMODULATING AGENTS > L03 IMMUNOSTIMULANTS > L03A IMMUNOSTIMULANTS > L03AC Interleukins > L03AC01 Aldesleukin
USP drug classification > Antineoplastics > Antineoplastics, Other > Antineoplastics, Miscellaneous > Aldesleukin
Target-based classification of drugs > Signaling molecules and receptors > Cytokine receptors > Interleukin receptors > IL2RA (CD25)
Target-based classification of drugs > Signaling molecules and receptors > Cytokine receptors > Interleukin receptors > IL2RB (CD122)
Target-based classification of drugs > Signaling molecules and receptors > Cytokine receptors > Interleukin receptors > IL2RG (CD132)

## Comment
human recombinant interleukin-2 product
Same as: C07903
ATC code: L03AC01
Product: D00748<US>

## Cross-references
CAS: 110942-02-4
PubChem: 7847813
